SynGO synapse annotation of Kif5a
Organism: Mus musculus
Type: Gene Ontology causal activity model
Rationale: Figure 1B. western blot shows KIF5A,B,C were present in synaptic membrane fractions from mouse hippocampus. Figure S2. Confocal imaging of dissociated hippocampal neurons transfected with tdTomato and equal amounts of either KIF5A-GFP or KIF5B-GFP show puncta present in the heads of dendritic spines. Similar results were obtained from labeling with GFP and immunostaining with specific antibodies against either KIF5A or KIF5B. Further assays show that disruptions of KIF5A and KIF5B distinctly affects spine morphogenesis, plasticity and dendritic transport.. Experimental description: both mice and rats were used throughout the extensive set of experiments. We here annotate against mouse proteome, used for the initial detected (WB) and ephys Antibodies; KIF5B was previously described (PMID: 20870970) KIF5A from Abcam, RRID:AB_2132218 KIF5C from Abcam, RRID:AB_304999 shRNA constructs; KIF5A, Transfected construct (R. norvegicus), 5'-TGGAAACGCCACAGATATC-3' KIF5B, Transfected construct (M. musculus), 5'-GGACAGATGAAGTATAAAT-3' KIF5C, Transfected construct (R. norvegicus), 5'-GACCCTGGCAGATGTGAAT-3'
Gene products: Kif5a

Annotated activities:
1. activity of Kif5a [PMID 31961321]
   occurs in: postsynaptic cytosol (part of hippocampal formation) [PMID 31961321]